Regulon: CcpA regulon
Species: Paenibacillus sp. JDR-2
Database: RegPrecise 3
Biological process: Carbon catabolism
Effector: HPr, phosphocarrier protein
Regulator family: LacI
Regulator locus tag: Pjdr2_3800
Regulog: CcpA - Bacillales
Regulator type: Transcription factor
Size: 25 genes in 11 operons
Method: comparative genomics reconstruction; positions are relative to the first gene's start codon

Regulated operons:
Operon yqgY
  Site: ATCATAACGCTTTCAA at -124 (score 4.3)
  yqgY (Pjdr2_3908): Uncharacterized short membrane protein
Operon mtlA-mtlR-mtlF-mtlD
  Site: AAGAAAGCGATTTTAT at -33 (score 4.1)
  mtlA (Pjdr2_6226): PTS family mannitol-permease II, BC component
  mtlR (Pjdr2_6225): Mannitol operon activator, BglG family
  mtlF (Pjdr2_6224): PTS mannitol-specific enzyme IIA component
  mtlD (Pjdr2_6223): Mannitol-1-phosphate 5-dehydrogenase (EC 1.1.1.17)
Operon Pjdr2_5571-Pjdr2_5570-Pjdr2_5569
  Site: ATGAAAGCGAATACTC at -77 (score 4.1)
  Pjdr2_5571: Predicted oxidoreductase
  Pjdr2_5570: Sugar ABC transporter, permease protein
  Pjdr2_5569: Sugar ABC transporter, permease protein
Operon iolJ
  Site: ATTATAGCGCTTACAA at -236 (score 4.5)
  iolJ (Pjdr2_6054): Fructose-bisphosphate aldolase class II (EC 4.1.2.13)
Operon rhiL-rhiF-rhiG
  Site: ATGTAAACACTTACAT at -41 (score 4.6)
  rhiL (Pjdr2_3535): Putatuve rhamnogalacturonides ABC transporter, substrate-binding protein
  rhiF (Pjdr2_3534): Putatuve rhamnogalacturonides ABC transporter, permease component 1
  rhiG (Pjdr2_3533): Putatuve rhamnogalacturonides ABC transporter, permease component 2
Operon rbsB-BH3447-BH3446
  Site: ATGAAAGCGGTTTTTT at -35 (score 4.7)
  rbsB (Pjdr2_0664): ABC-type sugar transport system, periplasmic component
  BH3447 (Pjdr2_0665): Two-component sensor histidine kinase
  BH3446 (Pjdr2_0666): DNA-binding response regulator, AraC family
Operon acsA
  Site: TTGAAAGCGTATTCTT at -56 (score 5)
  acsA (Pjdr2_3796): Acetyl-coenzyme A synthetase (EC 6.2.1.1)
Operon Pjdr2_0728-Pjdr2_0729-Pjdr2_0730
  Site: TTGTAAACGTGTTCAA at -8 (score 4.6)
  Pjdr2_0728: Predicted beta-xyloside ABC transporter, substrate-binding component
  Pjdr2_0729: Predicted beta-xyloside ABC transporter, permease component
  Pjdr2_0730: Predicted beta-xyloside ABC transporter, ATP-binding component
Operon abfA
  Site: TTGTAAGCGCAATCAG at -68 (score 4.7)
  abfA (Pjdr2_3019): Alpha-N-arabinofuranosidase (EC 3.2.1.55)
Operon odhA-odhB
  Site: ATGAATACGCTTTAAA at -242 (score 4.4)
  odhA (Pjdr2_4724): 2-oxoglutarate dehydrogenase E1 component (EC 1.2.4.2)
  odhB (Pjdr2_4725): 2-oxoglutarate dehydrogenase E2 component
Operon lplB-lplC-ugpB
  Site: ATGAAAGCGGTCACAA at 0 (score 4.7)
  lplB (Pjdr2_1934): Transmembrane lipoprotein
  lplC (Pjdr2_1935): Polysaccharide ABC transporter permease
  ugpB (Pjdr2_1936): ABC transporter, substrate-binding protein, putative
